Reaction: H(+) + succinate + glutathione = S-succinylglutathione + H2O
Mass and charge balanced.
Compounds:
- H(+) (MNXM1; mnx:PROTON), H, charge 1, SMILES [H+]
- succinate (MNXM25; chebi:30031), C4H4O4, charge -2, SMILES O=C([O-])CCC(=O)[O-]
- glutathione (MNXM490899; chebi:57925), C10H16N3O6S, charge -1, SMILES [NH3+][C@@H](CCC(=O)N[C@@H](CS)C(=O)NCC(=O)[O-])C(=O)[O-]
- S-succinylglutathione (MNXM4811; chebi:57556), C14H19N3O9S, charge -2, SMILES [NH3+][C@@H](CCC(=O)N[C@@H](CSC(=O)CCC(=O)[O-])C(=O)NCC(=O)[O-])C(=O)[O-]
- H2O (WATER; mnx:WATER), H2O, charge 0, SMILES [H]O[H]

The same reaction in each source database:
- KEGG: S-Succinylglutathione + H2O <=> Glutathione + Succinate
- MetaCyc: H2O + S-(3-carboxypropanoyl)glutathionate => H+ + succinate + glutathione
- Rhea: S-succinylglutathione + H2O = glutathione + succinate + H(+)
- SABIO-RK: H2O + S-Succinylglutathione = Succinate + Reduced glutathione
- ModelSEED: H2O + S-Succinylglutathione = Succinate + GSH + H+

Names: S-succinylglutathione hydrolase; S-Succinylglutathione hydrolase; R00499; hydroxyacylglutathione hydrolase
EC numbers: 3.1.2.13 (S-succinylglutathione hydrolase); 3.1.2.6 (hydroxyacylglutathione hydrolase)
Source identifiers: KEGG R00499, MetaCyc S-SUCCINYLGLUTATHIONE-HYDROLASE-RXN, Rhea 16713, SABIO-RK 929, ModelSEED rxn00352
MetaNetX MNXR106557
